Pseudomonas aeruginosa UCBPP-PA14 (BioModels MODEL2106110001): Pantothenate and CoA biosynthesis
Organism: Pseudomonas aeruginosa UCBPP-PA14
14 reactions and 13 genes.

- NADP + Pantoate <-> NADPH + H+ + 2-Dehydropantoate in the cytosol. 2-dehydropantoate 2-reductase (EC 1.1.1.169), encoded by apbA [PA14_57160].
- H2O + 3-Methyl-2-oxobutanoate + 5-10-Methylenetetrahydrofolate <-> Tetrahydrofolate + 2-Dehydropantoate in the cytosol. 3-methyl-2-oxobutanoate hydroxymethyltransferase (EC 2.1.2.11), encoded by panB [PA14_62580].
- NADPH + H+ + ALCTT <-> NADP + 2,3-Dihydroxy-isovalerate in the cytosol. acetohydroxy acid isomeroreductase (EC 1.1.1.86), encoded by ilvC [PA14_62130].
- 2,3-Dihydroxy-isovalerate -> H2O + 3-Methyl-2-oxobutanoate in the cytosol. dihydroxy-acid dehydratase (2,3-dihydroxy-3-methylbutanoate) (EC 4.2.1.9), encoded by ilvD [PA14_04630].
- CO2 + ALCTT <-> 2 Pyruvate + H+ in the cytosol. acetolactate synthase (Also catalyzes ACHBS) (EC 2.2.1.6), encoded by ilvH [PA14_62150] and ilvI [PA14_62160]. *JAB 01/28/14 - MetaCyc indicates this reaction is reversible, reaction written backwards (usually pyruvate geq ALCTT)
- 2,3-Dihydroxy-3-methylvalerate -> H2O + (R)-2-Oxo-3-methylpentanoate in the cytosol. dihydroxy-acid dehydratase (2,3-dihydroxy-3-methylpentanoate) (EC 4.2.1.9), encoded by ilvD [PA14_04630].
- H2O + Hydrouracil -> H+ + 3-Ureidopropanoate in the cytosol. DHPM1 (EC 3.5.2.2), encoded by dhT [PA14_05770].
- CoA + apo-ACP <-> Adenosine 3-5-bisphosphate + ACP in the cytosol. acyl-carrier protein synthase (EC 2.7.8.7), encoded by pcpS [PA14_49340].
- ATP + beta-Alanine + Pantoate -> PPi + AMP + PAN + H+ in the cytosol. Pantothenate synthase (EC 6.3.2.1), encoded by panC [PA14_62590].
- ATP + PAN <-> ADP + 4-phosphopantothenate in the cytosol. Pantothenate kinase (EC 2.7.1.33), encoded by PA14_08630. *JAB 12/08/14 - bad PAO1 model annotation corrected, correct PA14 gene added
- CTP + L-Cysteine + 4-phosphopantothenate -> PPi + CMP + (R)-4'-Phosphopantothenoyl-L-cysteine + H+ in the cytosol. phosphopantothenate-cysteine ligase (EC 6.3.2.5), encoded by coaC [PA14_70240].
- H+ + (R)-4'-Phosphopantothenoyl-L-cysteine -> CO2 + Phosphopantetheine in the cytosol. Phosphopantothenoylcysteine decarboxylase (EC 4.1.1.36), encoded by coaC [PA14_70240].
- ATP + Phosphopantetheine <-> PPi + Dephospho-CoA in the cytosol. Pantetheine-phosphate adenylyltransferase (EC 2.7.7.3), encoded by coaD [PA14_04760].
- ATP + Dephospho-CoA -> ADP + CoA + H+ in the cytosol. Dephospho-CoA kinase (EC 2.7.1.24), encoded by coaE [PA14_58780].